SEED_COAT
Arabidopsis thaliana, PlantGSEA

PO:0009088 seed coat

Collection: other

Genes (21):
ABI3, ACT7, AHA10, AT4G11180, FAR1, FAR4, FAR5, GPAT5, LAC3, MUM2, OEP16-1, PMT5, RWP1, SK15, SK19, SK3, SK9, SUS2, TCH2, TT10, TT12
